Deoxy-inosine + Orthophosphate = 2-Deoxy-D-ribose 1-phosphate + Hypoxanthine ( Purine nucleotides and Nucleosides metabolism )

Organism: Homo sapiens
Source: INOH (Pathway Commons 12) MI0030864

Steps:

Reaction 1: Transference
Equation: 2-Deoxy-D-ribose 1-phosphate + Hypoxanthine <=> Orthophosphate + Deoxy-inosine
Location: cell
Enzyme or catalyst: ECGF1 (TYMP)
Where:
  Deoxy-inosine = 2'-deoxyinosine
Follows, from another pathway: Inosine + Orthophosphate = Hypoxanthine + D-Ribose 1-phosphate ( Purine nucleotides and Nucleosides metabolism )

Participating genes (1): TYMP